Regulator: HINT1 (histidine triad nucleotide binding protein 1)
Species: Homo sapiens
Database: CollecTRI2
Regulator class: candidate transcription cofactor
Content: signed links from curated resources and from text mining of abstracts (ExTRI2); counts in brackets are statements of an increase or a decrease

Activated targets (8):
- BAX (BCL2 associated X, apoptosis regulator): ExTRI2 (3 up, 0 down); PMID 16835243, 29806073, 21140474
- GPNMB (glycoprotein nmb): ExTRI2; PMID 25648896
- NES (nestin): ExTRI2; PMID 35605301
- NFKBIA (NFKB inhibitor alpha): ExTRI2; PMID 26520111
- SMAD7 (SMAD family member 7): ExTRI2 (2 up, 0 down); PMID 37955610
- STIM1 (stromal interaction molecule 1): ExTRI2; PMID 23576580
- TP53 (tumor protein p53): ExTRI2 (5 up, 0 down); PMID 16835243, 35605301
- USP40 (ubiquitin specific peptidase 40): ExTRI2; PMID 35605301

Repressed targets (20):
- BDNF (brain derived neurotrophic factor): ExTRI2 (0 up, 2 down); PMID 29075577, 34995725
- CCND1 (cyclin D1): ExTRI2 (0 up, 2 down); PMID 32884300, 16014379, 29806073, 22647378
- TCF4 (transcription factor 4): ExTRI2; PMID 19089909
- SRC (SRC proto-oncogene, non-receptor tyrosine kinase): ExTRI2 (0 up, 2 down); PMID 19112177
- PRKCG (protein kinase C gamma): ExTRI2 (1 up, 2 down); PMID 21316396, 26133792
- FOXO1 (forkhead box O1): ExTRI2; PMID 32884300
- HOXA5 (homeobox A5): ExTRI2 (0 up, 5 down); PMID 34098726, 35188795, 35188798
- MITF (melanocyte inducing transcription factor): ExTRI2 (0 up, 5 down); PMID 22647378, 36846002, 28394346, 14975234, 14975237, 20499681
- USF2 (upstream transcription factor 2, c-fos interacting): ExTRI2 (0 up, 3 down); PMID 16199869, 19089909, 20499681
- AXIN2 (axin 2): ExTRI2; PMID 16014379
- NTRK2 (neurotrophic receptor tyrosine kinase 2): ExTRI2; PMID 34995725
- IL10 (interleukin 10): ExTRI2; PMID 21140474
- IL6 (interleukin 6): ExTRI2; PMID 21140474
- CDKN1B (cyclin dependent kinase inhibitor 1B): ExTRI2 (3 up, 1 down); PMID 19112177
- DCTN6 (dynactin subunit 6): ExTRI2 (2 up, 1 down); PMID 19112177
- BCL2 (BCL2 apoptosis regulator): ExTRI2; PMID 29806073, 22647378, 16835243
- CCDC88A (coiled-coil and HOOK domain protein 88A): ExTRI2; PMID 27623945
- CTNNB1 (catenin beta 1): ExTRI2 (0 up, 4 down); PMID 22647378, 36846002, 16014379, 19089909
- GRIN1 (glutamate ionotropic receptor NMDA type subunit 1): ExTRI2; PMID 37957422, 23600761
- HNF4A (hepatocyte nuclear factor 4 alpha): ExTRI2; PMID 16014379

Targets with no sign in the literature, given a positive sign by the database's default rules (11):
- RUVBL1 (RuvB like AAA ATPase 1): ExTRI2; PMID 16014379
- FHIT (fragile histidine triad diadenosine triphosphatase): ExTRI2; PMID 9164465
- TTR (transthyretin): ExTRI2; PMID 36805224
- OPRM1 (opioid receptor mu 1): ExTRI2; PMID 21235400, 27547499
- TRPC3 (transient receptor potential cation channel subfamily C member 3): ExTRI2; PMID 23576580
- TRPA1 (transient receptor potential cation channel subfamily A member 1): ExTRI2; PMID 31249525
- CDK7 (cyclin dependent kinase 7): ExTRI2; PMID 12748294
- RUVBL2 (RuvB like AAA ATPase 2): ExTRI2; PMID 16014379
- AKT1 (AKT serine/threonine kinase 1): ExTRI2; PMID 27623945
- TRPC6 (transient receptor potential cation channel subfamily C member 6): ExTRI2; PMID 23576580
- ATM (ATM serine/threonine kinase): ExTRI2; PMID 18852295
